# Polygonolide
KEGG compound C09963

Properties
- Formula: C12H12O4
- Exact mass: 220.0736
- Mol weight: 220.22

Cross-references
- CAS: 100560-66-5
- PubChem: 12149
- ChEBI: 8306
- KNApSAcK: C00003012
- NIKKAJI: J2.379.827A
